CFAP99 (Homo sapiens): relations recorded in Comparative Toxicogenomics Database

CFAP99 is affected by Licochalcone B [PMID 33647349]; aflatoxin B1 [PMID 30157460]; benzo[e]pyrene [PMID 30157460]; bisphenol A [PMID 31601247]; methapyrilene [PMID 30157460]; methotrexate [PMID 24449571].